Text mining of the figure suggests these Homo sapiens genes: MMP12, SCRIB, FER, SRC, MMP1

Caption: Cooperative oncogenesis results from the atypical interplay of various signaling pathways that display several tumor cancer hallmarks. (A) In scrib−/− benign tumors, the JNK pathway (green) has an antitumorigenic function. It is activated by the TNF Eiger, which binds to the TNFR Wengen (Wgn). Elevated endocytosis levels contribute to activating the Eiger/Wgn complex that activates a phosphorylation event cascade involving successively the JNKKKK, JNKKK, and JNKK. Ultimately, the JNK Basket is phosphorylated and activates its downstream AP-1 TFs effectors. AP-1 TFs stimulates the expression of the proapoptotic factors rpr and hid, which execute apoptosis a well as paxillin and mmp1, which leads to basement membrane degradation. Simultaneously, the loss of cell polarity initiated by the loss of function of scribble provokes aPKC (blue) signaling impairment, which results in the activation of the SWH target Yki (orange). Yki together with Sd activates the expression of cyclinE and causes overproliferation. Finally, DE-cadherin expression decreases, contributing further to the loss of cell polarity phenotype. (B) In RasV12 hyperplastic tumors, the Scrib (grey) and aPKC (blue) apical complexes usually are localized close to the adherens junction and in the apical part, respectively. The aberrantly active RasV12 stimulates the downstream Raf/Mek/MAPK and PI3K/AKT pathways (purple) responsible for cyclinE (overproliferation) and dmyc (cell growth) overexpression, respectively. (C) In the RasV12; scrib−/− neoplastic tumors, JNK is protumorigenic. The upstream JNK signaling is not fully explored in the eye-antennal disc tumors yet. It seems to involve Eiger binding to Grnd mainly (and Wgn), which further activates the JNKKKK Msn, the JNKKK Tak1, the JNKK Hep, and Bsk. A parallel Src-dUev1/Ben/dTraf2 axis elevates the activity of Hep upstream of Bsk. The novel JNKK MMK3 and the nonreceptor tyrosine kinase FER might also contribute to Bsk activity. Bsk triggers the activation of the TFs Fos, Ets21c, and Ftfz1, which upregulate the expression of the BTBZF chinmo and abrupt (resistance to neuron differentiation), mmp1 and cher (basement membrane degradation and invasion), as well as dilp8 and upd (developmental delay). Whether they also elevate hid transcription is unknown. In parallel, lowering of SWH signaling leads to the activation of Yki (orange). Together with Sd, Yki activates the expression of dmyc (cell growth), cyclinE (proliferation), dilp8 and upd (developmental delay, not demonstrated) and of some other signaling components such as upd and stat (JAK-STAT pathway) as well as fos and ftzf1 (JNK pathway). RasV12 activates the Raf/Mek/MAPK and PI3K/AKT pathways, contributing to the expression of dmyc (cell growth) and cyclinE (proliferation). It also inhibits hid expression and Hid activity, protecting RasV12; scrib−/− cancer cells from apoptosis. Finally, tumor-secreted Upds activate the JAK-STAT pathway in an autocrine manner and contribute to ROS production and tumor growth through an unknown mechanism.
Paper: RasV12; scrib−/− Tumors: A Cooperative Oncogenesis Model Fueled by Tumor/Host Interactions. Caroline Dillard, et al. Int J Mol Sci. 2021 Aug;22(16):8873. PMC8396170, F2
Pathway figure: RasV12; scrib−/− Tumors: A Cooperative Oncogenesis Model Fueled by Tumor/Host Interactions
